5-(3'-Carboxy-3'-oxopropenyl)-4,6-dihydroxypicolinate
KEGG compound C05641
Also called: 5-(3-Carboxy-3-oxopropenyl)-4,6-dihydroxypyridine-2-carboxylate

Properties
- Formula: C10H7NO7
- Exact mass: 253.0223
- Mol weight: 253.16

Reactions
- 7,8-Dihydroxykynurenate + Oxygen <=> 5-(3'-Carboxy-3'-oxopropenyl)-4,6-dihydroxypicolinate (R03253, EC 1.13.11.10)
- 5-(3'-Carboxy-3'-oxopropenyl)-4,6-dihydroxypicolinate + NADPH + H+ <=> 5-(3'-Carboxy-3'-oxopropyl)-4,6-dihydroxypicolinate + NADP+ (R04910, EC 1.3.1.-)

Pathways
- Tryptophan metabolism (map00380)

Cross-references
- PubChem: 7952
- ChEBI: 2012 86002
- J-GLOBAL: J2.756.633B
